Reaction: H+ + NADPH + O2 + 6,8a-Seco-6,8a-deoxy-5-oxoavermectin ''2a'' aglycone <-> H2O + NADP+ + 5-Oxoavermectin ''2a'' aglycone (SABIO-RK)